Cadmium Chloride
Brachionus koreanus, Comparative Toxicogenomics Database, MeSH D019256

Cadmium Chloride results in increased expression of mRNA:
- ATG13, ATG14, ATG17, ATG2, ATG4B, ATG5, ATG7, ATG8B, ATG9, VPS15 (PMID 29885584)

Cadmium Chloride results in decreased expression of mRNA:
- ATG10, ATG101, ATG3, ATG4A, ATG6, MTOR (PMID 29885584)

Cadmium Chloride affects the expression of mRNA:
- ATG12, ATG16 (PMID 29885584)
